EC 4.2.3.110: (+)-sabinene synthase (BRENDA)
Reaction: geranyl diphosphate = (+)-sabinene + diphosphate
Class: Lyases > Carbon-oxygen lyases > Acting on phosphates
Synonyms: alpha-thujene synthase/sabinene synthase, TPS3

Protein:
- Salvia officinalis, Citrus jambhiri, Citrus unshiu, Hedychium coronarium, Phomopsis sp. EC-4 [Grausgruber-Groeger 2012, Cao 2018]
- A0A1U9M7Y9; Murraya koenigii [Cao 2018]
- O81193; Salvia officinalis [Wise 1998, Schmiderer 2010, Peters 2003, Cao 2018, Radwan 2017]
- R9WS05; Thuja plicata [Cao 2018]
- SabS1 (A6XH06); Salvia pomifera [Cao 2018]
- TPS-sab (F1CKJ1); Picea sitchensis [Cao 2018]
- TPS3 (G0Y7D3); Litsea cubeba [Chang 2011]

Reaction and mechanism:
- geranyl diphosphate = (+)-sabinene + diphosphate (major products sabinene and gamma-terpinene are formed by a cyclization mechanism involving a 1,2-hydride shift in the a-terpinyl cation intermediate); Salvia officinalis [Wise 1998]
- geranyl diphosphate = (+)-sabinene + diphosphate (proposed reaction mechanism of sabinene synthase via (3R)-3-linalyl diphosphate and (3R)-3-alpha-terpinyl cation); Citrus unshiu, Citrus jambhiri, Salvia officinalis, Picea sitchensis, Salvia pomifera, Thuja plicata, Murraya koenigii, Hedychium coronarium [Cao 2018]

Natural substrates and products:
- geranyl diphosphate -> (+)-sabinene + diphosphate; Citrus unshiu, Citrus jambhiri, Salvia officinalis, Picea sitchensis, Salvia pomifera, Thuja plicata, Murraya koenigii, Phomopsis sp. EC-4, Hedychium coronarium [Cao 2018, Radwan 2017]

Substrates and products:
- the enzyme produces also (-)-sabinene; Picea sitchensis, Murraya koenigii [Cao 2018]
- geranyl diphosphate + H2O -> (+)-sabinene + diphosphate (product: 63% sabinene, 21% gamma-terpinene, 7% terpinolene, 6.5% limonene, and 2.5% myrcene); Salvia officinalis [Wise 1998]
- geranyl diphosphate -> (+)-sabinene + diphosphate (product: product is precursor of alpha- and beta-thujone); Salvia officinalis [Schmiderer 2010, Grausgruber-Groeger 2012]
- geranyl diphosphate -> (+)-sabinene + diphosphate (product: products are alpha-thujene and (+)-sabinene); Litsea cubeba [Chang 2011]

KM:
- 0.0074 mM for geranyl diphosphate (pH 7.1, 31°C); Salvia officinalis [Wise 1998]

Function:
- metabolism (sabinene synthase is responsible for the first step in the formation of alpha- and beta-thujone); Salvia officinalis [Radwan 2017]
- physiological function (sabinene synthase generates sabinene, the precursor of thujone. Drought stress induces changes in monoterpene contents); Salvia officinalis [Radwan 2017]
- physiological function (the endophytic fungus, Phomopsis sp. EC-4, shows the ability to emit sabinene as a primary component of its volatile organic compounds); Phomopsis sp. EC-4 [Cao 2018]

Expression:
- accumulation of alpha- and beta-thujone is not transcriptionally regulated; Salvia officinalis [Grausgruber-Groeger 2012]
- strategies in engineering sabinene production, overview; Hedychium coronarium [Cao 2018]
- down-regulated (daminozide significantly decreases gene expression of the monoterpene synthases sabinene synthase, borneol synthase, and 1,8-cineole synthase); Salvia officinalis [Schmiderer 2010]
- up-regulated (enzyme expression is induced by drought stress (about twice within 14 days), quantitative real-time PCR expression analysis, overview); Salvia officinalis [Radwan 2017]
- up-regulated (the foliar application of gibberellic acid increases gene expression of the monoterpene synthases sabinene synthase, borneol synthase, and 1,8-cineole synthase. The amounts of alpha- and beta-thujene are not transcriptionally regulated); Salvia officinalis [Schmiderer 2010]

Localisation:
- chloroplast; Salvia officinalis, Picea sitchensis, Murraya koenigii [Wise 1998, Cao 2018, Radwan 2017]

Source tissue:
- epidermis (epidermal gland of leaf); Salvia officinalis [Grausgruber-Groeger 2012]
- fruit (developing fruits and mature fruits); Litsea cubeba [Chang 2011]
- leaf; Citrus unshiu, Citrus jambhiri, Salvia officinalis, Picea sitchensis, Salvia pomifera, Thuja plicata, Murraya koenigii, Hedychium coronarium [Cao 2018, Radwan 2017]
- leaf (gene expression of monoterpene synthases and actual monoterpene formation is highest in young leaf. Steady increase of alpha- and beta-thujone concentration during the growing period of leaf); Salvia officinalis [Grausgruber-Groeger 2012]
- leaf (male leaves and female leaves); Litsea cubeba [Chang 2011]
- leaf (sabinene synthase transcripts show the highest monoterpene synthase transcript expression, about an order of magnitude higher than cineole synthase and borneol synthase); Salvia officinalis [Schmiderer 2010]
- shoot; Litsea cubeba [Chang 2011]

Post-translational modification:
- proteolytic modification (sequence contains a putative signal peptide); Litsea cubeba [Chang 2011]

Variants:
- exchange of sequences corresponding by homology to the C-terminal domain including the domain spanning alpha-helix, between sabinene synthase and both bornyl diphosphate synthase and cineole synthase. Exchange of tresidues 304377 from cineole synthase into sabinene synthase is sufficient to impart the alternative termination chemistry involving water capture to alpha-terpineol and cyclization to 1,8-cineole; Salvia officinalis [Peters 2003]
- strategies in engineering sabinene production, overview; Citrus unshiu, Citrus jambhiri, Salvia officinalis, Picea sitchensis, Thuja plicata, Murraya koenigii, Phomopsis sp. EC-4 [Cao 2018]
- strategies in engineering sabinene production, overview. Biosynthetic pathway using both the non-mevalonate MEP and mevalonate MVA pathways combining the geranyl diphosphate synthase genes and sabinene synthase from Salvia pomifera, and engineering native Erg20p into a GPP synthase and heterologous expression of sabinene synthase from Salvia pomifera; Salvia pomifera [Cao 2018]

Subunits:
- x * 67400, calculated, x * 62000, SDS-PAGE of recombinant protein lacking signal peptide; Litsea cubeba [Chang 2011]
- x * 68490, calculated; Salvia officinalis [Wise 1998]

Molecular weight:
- 62000 Da (x * 67400, calculated, x * 62000, SDS-PAGE of recombinant protein lacking signal peptide); Litsea cubeba [Chang 2011]
- 67400 Da (x * 67400, calculated, x * 62000, SDS-PAGE of recombinant protein lacking signal peptide); Litsea cubeba [Chang 2011]
- 68490 Da (x * 68490, calculated); Salvia officinalis [Wise 1998]

pI:
- 5.2 (calculated); Salvia officinalis [Wise 1998]

Cloning:
- expression in Escherichia coli; Salvia officinalis [Wise 1998, Peters 2003]
- quantitative real-time PCR expression analysis; Salvia officinalis [Radwan 2017]
- sequence comparisons and phylogenetic analysis; Citrus unshiu, Citrus jambhiri, Salvia officinalis, Picea sitchensis, Salvia pomifera, Thuja plicata, Murraya koenigii, Hedychium coronarium [Cao 2018]

Names used:
- alpha-thujene synthase/sabinene synthase; Litsea cubeba [Chang 2011]
- CjSabS2; Citrus jambhiri [Cao 2018]
- CuSabS2; Citrus unshiu [Cao 2018]
- HcSabS; Hedychium coronarium [Cao 2018]
- MkSabS; Murraya koenigii [Cao 2018]
- MKTPS1; Murraya koenigii, Phomopsis sp. EC-4 [Cao 2018]
- PsSabS1; Picea sitchensis [Cao 2018]
- PsSabS2; Picea sitchensis [Cao 2018]
- SaBS; Citrus unshiu, Citrus jambhiri, Salvia officinalis, Picea sitchensis, Salvia pomifera, Thuja plicata, Murraya koenigii, Hedychium coronarium [Cao 2018]
- SoSabS2; Salvia officinalis [Cao 2018]
- SpSabS2; Salvia pomifera [Cao 2018]
- SSS; Picea sitchensis, Salvia officinalis [Cao 2018, Radwan 2017]
- TPS-sab; Picea sitchensis [Cao 2018]
- TPS3; Litsea cubeba [Chang 2011]
- TpSabS; Thuja plicata [Cao 2018]

References:
[Wise 1998] Wise, M.L.; Savage, T.J.; Katahira, E.; Croteau, R. Monoterpene synthases from common sage (Salvia officinalis). cDNA isolation, characterization, and functional expression of (+)-sabinene synthase, 1,8-cineole synthase, and (+)-bornyl diphosphate synthase (1998), J. Biol. Chem., 273, 14891-14899.
[Schmiderer 2010] Schmiderer, C.; Grausgruber-Groeger, S.; Grassi, P.; Steinborn, R.; Novak, J. Influence of gibberellin and daminozide on the expression of terpene synthases and on monoterpenes in common sage (Salvia officinalis) (2010), J. Plant Physiol., 167, 779-786.
[Peters 2003] Peters, R.J.; Croteau, R.B. Alternative termination chemistries utilized by monoterpene cyclases: chimeric analysis of bornyl diphosphate, 1,8-cineole, and sabinene synthases (2003), Arch. Biochem. Biophys., 417, 203-211.
[Grausgruber-Groeger 2012] Grausgruber-Groeger, S.; Schmiderer, C.; Steinborn, R.; Novak, J. Seasonal influence on gene expression of monoterpene synthases in Salvia officinalis (Lamiaceae) (2012), J. Plant Physiol., 169, 353-359.
[Chang 2011] Chang, Y.; Chu, F. Molecular cloning and characterization of monoterpene synthases from Litsea cubeba (Lour.) Persoon (2011), Tree Genet. Genomes, 7, 835-844.
[Cao 2018] Cao, Y.; Zhang, H.; Liu, H.; Liu, W.; Zhang, R.; Xian, M.; Liu, H. Biosynthesis and production of sabinene current state and perspectives (2018), Appl. Microbiol. Biotechnol., 102, 1535-1544 .
[Radwan 2017] Radwan, A.; Kleinwaechter, M.; Selmar, D. Impact of drought stress on specialised metabolism biosynthesis and the expression of monoterpene synthases in sage (Salvia officinalis) (2017), Phytochemistry, 141, 20-26 .